Causal activity model. Organism: Saccharomyces cerevisiae S288C.

1. cytochrome-b5 reductase activity, acting on NAD(P)H, enabled by CBR1 [PMID 27694803]
   input: KTI11 [PMID 27694803]
   part of: tRNA wobble uridine modification [PMID 27694803]

Gene products: CBR1, KTI11

Model: Cbr1p is Dph3p reductase required for tRNA wobble uridine modification